Cggbp1 (MGI:MGI:2146370)
GO-CAM causal activity model. Organism: Mus musculus.

Annotated activities:
- Cggbp1 has double-stranded DNA binding [sequence orthology: GO_REF:0000008]
Other statements:
- Cggbp1 (located in nucleus) [sequence orthology: GO_REF:0000008]